Compound: Leucomycin A13
KEGG compound C14063

[Properties]
Formula: C41H69NO14
Exact mass: 799.4718
Mol weight: 799.98

[Classification]
Lipids > PK  Polyketides > PK04 Macrolides and lactone polyketides

[Cross-references]
CAS: 78897-52-6
PubChem: 854301
ChEBI: 34813
NIKKAJI: J1.152E
